Compound: Pleuromutilin
KEGG compound C09169
Also called: Pleuromulin

## Properties
Formula: C22H34O5
Exact mass: 378.2406
Mol weight: 378.50

## Cross-references
CAS: 125-65-5
PubChem: 11361
ChEBI: 8269
KNApSAcK: C00003473
NIKKAJI: J9.354H
